TPM1
Organism: Homo sapiens

Complexes listed under this subunit:
TPM1 x4, MYH7 x6, ACTC1 x6 [PDB; PDB:8zb7]